Regulated entity: PCP2
Type: protein
Organism: Homo sapiens
Identifier: Q8IVA1
Protein name: Purkinje cell protein 2 homolog

Curated causal relations that act on it:
RORA (Nuclear receptor ROR-alpha) increases the expression of PCP2 by transcriptional regulation.
  Evidence (PMID 19381306; Mus musculus, cerebellar Purkinje cell): RORα regulates the expression of several genes in Purkinje cells. RORα becomes highly expressed in postmitotic Purkinje cells. It regulates their maturation, particularly dendritic differentiation. Dendritogenesis and the expression of several genes, including Shh, Itpr1, Pcp4, Calb1, Pcp2, and Slc1a6, normally expressed in mature Purkinje cells, are inhibited in RORα-deficient mice.